Pathway: L-homocysteine biosynthesis
Organism: Rhodobacter capsulatus (strain ATCC BAA-309 / NBRC 16581 / SB1003)

Class: Amino-acid biosynthesis

Sub-pathway: L-homocysteine from S-adenosyl-L-homocysteine
Step 1 of 1: Adenosylhomocysteinase, gene ahcY (RCAP_rcc00049), UniProt P28183, EC 3.13.2.1
  S-adenosyl-L-homocysteine + H2O = L-homocysteine + adenosine [RHEA:21708]
  Cofactors: NAD(+)
  Location: Cytoplasm
  Evidence for the pathway: by sequence model
